Pathway figure: Comprehensive effects of natural products on kidney diseases by regulating gut microbiota
Paper: Microbiota-gut-kidney axis in health and renal disease. Ying Jin, et al. Int J Biol Sci. 2026;22(2). PMC12781074, F5
Candidate Homo sapiens genes, from OCR of the figure and alias matching: IRF6, MTCO2P12, SLC7A11, NLRP3, NFKB1, SMAD1, SMAD4, SMAD5, SMAD6, SMAD7, SMAD9, SMAD2, SMAD3, TGFB1, TGFB2, TGFB3

Caption: Comprehensive effects of natural products on kidney diseases by regulating gut microbiota. Natural products, including TCMs and plant extracts, are important therapies for intervening in diverse kidney diseases, including AKI and CKD. They retard renal fibrosis in a gut microbiome-dependent pathway. They attenuated AKI by increasing levels of SCFAs and decreasing levels of LPS, inhibiting NF-κB and TGF-β/Smad signaling pathways, and upregulating GSH, GPX4, and SLC7A11 expression. They improved renal fibrosis and inflammation by increasing levels of SCFAs and IAld, decreasing levels of uremic toxins, inhibiting TGF-β/Smad signaling pathway, as well as inflammatory factors, reducing tryptophan transport and indole synthesis
